Regulon: AGL20 regulon
Species: Arabidopsis thaliana
Database: ATRM (Arabidopsis Transcriptional Regulatory Map)
Regulator gene: AT2G45660, AGAMOUS-like 20

Activated targets (1):
- LFY (AT5G61850), floral meristem identity control protein LEAFY (LFY): PMID 18466303, 15695467, 19482969, 19482972

Repressed targets (1):
- SEP3 (AT1G24260), K-box region and MADS-box transcription factor family protein: PMID 19460347
